Text mining of the figure suggests these Homo sapiens genes: CRLF1, CLCF1, SOAT1, STAT1, STAT2, STAT3, STAT4, STAT6, STAT5A, STAT5B, JAK1, JAK2, JAK3, TYK2, PLAU, PRAP1, NPHS1, PLAUR, SMN1

Caption: Schematic of the role of circulating factor candidates in post-transplant recurrence of FSGS. The main lesion site of post-transplant recurrent FSGS is in the glomeruli of the kidney, while podocyte injury is the core mechanism (red asterisk). suPAR, released from the plasma membrane by uPAR via cleavage of GPI anchor, binds to and activates αvβ3 integrins on podocytes, thereby promoting small GTPase activation and cytoskeletal rearrangement. Both anti-CD40 antibody and sCD40L could promote the pathogenesis of FSGS, among which anti-CD40 antibody could synergistically enhance the pathogenic effect with suPAR, and sCD40L could inhibit the expression of nephrin and thus lead to cytoskeletal recombination. CLCF-1 promotes FSGS progression through JAK/STAT signaling pathway, and heterodimers composed of CLCF-1 and CRLF1 could block this effect. ApoA-Ib is increased in the urine of patients with recurrent FSGS and has predictive value for recurrence. The nephrin-neph paired combination constitutes the molecular sieve portion of the slit diaphragm between podocyte foot processes, and anti-nephrin antibody expression is increased in post-transplant recurrent FSGS patients. β-arrestin2 and ShcA could promote nephrin endocytosis and internalization, while podocin could localize nephrin to the cell membrane
Paper: Post-Transplant Recurrence of Focal Segmental Glomerulosclerosis: Circulating Factors, Molecular Biomarkers, and Treatments. Shidong Shan, et al. Kidney Dis (Basel). 2025;11(1). PMC12503553, F1
Pathway figure: The role of circulating factor candidates in post-transplant recurrence of FSGS
